DMRT1: innate immunity interactions
Curated in InnateDB. Organism: Homo sapiens.

DMRT1 interacts with EGR1 (physical association; DMRT1 dna). chromatin immunoprecipitation assay, prostate cancer cell line, PMID 19032775